Organism: Streptococcus pyogenes serotype M4 (strain MGAS10750)

Sub-pathway: 5-amino-1-(5-phospho-D-ribosyl)imidazole from N(2)-formyl-N(1)-(5-phospho-D-ribosyl)glycinamide
Step 2 of 2: Phosphoribosylformylglycinamidine cyclo-ligase, gene purM (MGAS10750_Spy0025), UniProt Q1J936, EC 6.3.3.1
  2-formamido-N(1)-(5-O-phospho-beta-D-ribosyl)acetamidine + ATP = 5-amino-1-(5-phospho-beta-D-ribosyl)imidazole + ADP + phosphate + H(+) [RHEA:23032]
  Location: Cytoplasm
  Evidence for the pathway: by sequence model

Sub-pathway: 5-formamido-1-(5-phospho-D-ribosyl)imidazole-4-carboxamide from 5-amino-1-(5-phospho-D-ribosyl)imidazole-4-carboxamide (10-formyl THF route)
Step 1 of 1: Bifunctional purine biosynthesis protein PurH, gene purH (MGAS10750_Spy0027), UniProt Q1J934, EC 2.1.2.3, 3.5.4.10
  (6R)-10-formyltetrahydrofolate + 5-amino-1-(5-phospho-beta-D-ribosyl)imidazole-4-carboxamide = 5-formamido-1-(5-phospho-D-ribosyl)imidazole-4-carboxamide + (6S)-5,6,7,8-tetrahydrofolate [RHEA:22192]
  IMP + H2O = 5-formamido-1-(5-phospho-D-ribosyl)imidazole-4-carboxamide [RHEA:18445]
  Evidence for the pathway: by sequence model

Sub-pathway: IMP from 5-formamido-1-(5-phospho-D-ribosyl)imidazole-4-carboxamide
Step 1 of 1: Bifunctional purine biosynthesis protein PurH, gene purH (MGAS10750_Spy0027), UniProt Q1J934, EC 2.1.2.3, 3.5.4.10
  (6R)-10-formyltetrahydrofolate + 5-amino-1-(5-phospho-beta-D-ribosyl)imidazole-4-carboxamide = 5-formamido-1-(5-phospho-D-ribosyl)imidazole-4-carboxamide + (6S)-5,6,7,8-tetrahydrofolate [RHEA:22192]
  IMP + H2O = 5-formamido-1-(5-phospho-D-ribosyl)imidazole-4-carboxamide [RHEA:18445]
  Evidence for the pathway: by sequence model

Pathway: IMP biosynthesis via de novo pathway (purine metabolism) in Streptococcus pyogenes serotype M4 (strain MGAS10750).
